Benzo[a]pyrene-7,8-dihydrodiol-9,10-oxide
KEGG compound C14853
Also called: 7,8-Dihydro-7,8-dihydroxybenzo[a]pyrene 9,10-oxide

[Properties]
Formula: C20H14O3
Exact mass: 302.0943
Mol weight: 302.32

[Reactions]
Benzo[a]pyrene-7,8-dihydrodiol + NADPH + Oxygen + H+ <=> Benzo[a]pyrene-7,8-dihydrodiol-9,10-oxide + NADP+ + H2O (R07085, EC 1.14.14.1, 1.14.14.-)

[Pathways]
Metabolism of xenobiotics by cytochrome P450 (map00980)
Chemical carcinogenesis - DNA adducts (map05204)

[Networks]
DNA adduct formation (cancer) (nt06250)

[Cross-references]
CAS: 55097-80-8
PubChem: 17395851
ChEBI: 30614
NIKKAJI: J282.916I
